MNXR195364: mRNA guanylyltransferase

Reaction: GTP + (5')ppPur-mRNA = G(5')pppPur-mRNA + diphosphate
Not balanced or not checked.
Compounds:
- GTP (MNXM1103553; chebi:37565), C10H12N5O14P3, charge -4, SMILES NC1=NC2=C(N=CN2[C@@H]2O[C@H](COP(=O)([O-])OP(=O)([O-])OP(=O)([O-])[O-])[C@@H](O)[C@H]2O)C(=O)N1
- (5')ppPur-mRNA (MNXM1137646; sabiorkM:6000)
- G(5')pppPur-mRNA (MNXM1137648; sabiorkM:6189)
- diphosphate (MNXM11; chebi:33019), HO7P2, charge -3, SMILES [H]OP(=O)([O-])OP(=O)([O-])[O-]
EC numbers: 2.7.7.50 (mRNA guanylyltransferase)

The same reaction in each source database:
- SABIO-RK 3584: GTP + (5')ppPur-mRNA = Diphosphate + G(5')pppPur-mRNA
